A KEGG ortholog group

## Pathways
DNA replication (map03030)

## Diseases
X-linked syndromic intellectual developmental disorder (H00658)
X-linked reticulate pigmentary disorder with systemic manifestations (H02484)

## Functional classification
KEGG Orthology (KO) > Brite Hierarchies > Protein families: genetic information processing > DNA replication proteins
Enzymes > 2. Transferases > 2.7  Transferring phosphorus-containing groups > 2.7.7  Nucleotidyltransferases > 2.7.7.7  DNA-directed DNA polymerase
DNA replication proteins > Eukaryotic type > DNA Replication Elongation Factors > DNA polymerase alpha / primase complex
DNA polymerases [br01612.html] > DNA polymerases in prokaryotes, eukaryotes and viruses

The ortholog described above: DNA polymerase alpha subunit A
KEGG ortholog K02320
Symbol: POLA1
EC: 2.7.7.7

## Genes in model organisms
Homo sapiens (human): POLA1
Mus musculus (house mouse): Pola1
Drosophila melanogaster (fruit fly): PolA1
Caenorhabditis elegans (nematode): pola-1
Saccharomyces cerevisiae (budding yeast): POL1
Arabidopsis thaliana (thale cress): ICU2
Rattus norvegicus (rat): Pola1
Danio rerio (zebrafish): pola1
Schizosaccharomyces pombe (fission yeast): pol1
Oryza sativa japonica (Japanese rice): 4325052

## Cross-references
COG: COG0417
GO: 0003889

## References
Qi H and Zakian VA. The Saccharomyces telomere-binding protein Cdc13p interacts with both the catalytic subunit of DNA polymerase alpha and the telomerase-associated est1 protein. Genes Dev 14:1777-88 (2000) doi:10.1101/gad.14.14.1777
